MET Receptor Activation

Organism: Homo sapiens
Source: Reactome R-HSA-6806942

Parent pathway: Signaling by MET

Hepatocyte growth factor (HGF), the ligand for MET receptor tyrosine kinase (RTK), is secreted into the extracellular matrix (ECM) as an inactive single chain precursor (pro-HGF). The biologically active HGF is the heterodimer of alpha and beta chains that are produced via proteolytic cleavage of pro-HGF by the plasma membrane bound serine protease Hepsin (HPN) (Kirchhofer et al. 2005, Owen et al. 2010) or the ECM-associated serine protease Hepatocyte growth factor activator (HGFAC, commonly known as HGFA) (Shia et al. 2005). HGF binds to the extracellular SEMA and PSI domains of MET RTK, inducing a conformational change that enables MET dimerization or oligomerization (Kirchhofer et al. 2004, Stamos et al. 2004, Hays and Watowich 2004, Gherardi et al. 2006). MET dimers trans-autophosphorylate on tyrosine residues in the activation loop, leading to increased kinase activity, and on tyrosine residues at the cytoplasmic tail that serve as docking sites for adapter proteins involved in MET signal transduction (Ferracini et al. 1991, Longati et al. 1994, Rodrigues and Park 1994, Ponzetto et al. 1994).
CD44v6 was implicated as a MET co-receptor, but its role has been disputed (Orian-Rousseau et al. 2002, Dortet et al. 2010, Olaku et al. 2011, Hasenauer et al. 2013, Elliot et al. 2014).
PMID: 15713485, 15167892, 15792801, 21680714, 8208547, 20670691, 16537482, 20015050, 24823486, 23626807, 12464636, 7513258, 8302603, 1655790, 15301554, 15218027

Steps in order:

1. HPN heterodimer cleaves pro-HGF to form HGF dimer
Hepsin (HPN, aka TMPRSS1) is a cell surface-expressed chymotrypsin-like serine protease and a member of the family of type II transmembrane serine proteases (TTSP). The HPN zymogen is activated autocatalytically by cleavage at Arg162-Ile163, forming a heterodimeric enzyme (Tsuji et al. 1991, Torres-Rosado et al. 1993). HPN plays an essential role in cell growth and maintenance of cell morphology and is highly upregulated in prostate cancer and promotes tumor progression and metastasis (Klezovitch et al. 2004). Located on the cell surface, HPN can activate fibrinolytic enzymes, matrix metalloproteases and latent forms of growth factors, such as hepatocyte growth factor (HGF). HGF is a pleiotropic factor and activates hepatocyte growth factor receptor (MET). HGF is secreted into the extracellular matrix as an inactive single chain precursor (pro-HGF (32-728)) and requires cleavage at Arg494–Val495 to form the biologically active alpha-beta heterodimer (Hartmann et al. 1992, Kirchhofer et al. 2005). The Kunitz-type protease inhibitors 1 and 2 (SPINT1 and 2, aka HAI1 and 2) are inhibitors of HPN activity (Kawaguchi et al. 1997, Shimomoura et al. 1997, Kirchhofer et al. 2005).
Equation: SF (HGF) + H2O → HGF dimer
Location: extracellular region
Catalyst: HPN heterodimer [plasma membrane], serine-type endopeptidase activity (EC 3.4.21.-)
Inhibitors (-): SPINT1,2
Where:
  HGF dimer = complex of HGF(495-728), HGF(32-494)
  HPN heterodimer = complex of HPN(163-417), HPN(1-162)
  SPINT1,2 = any of SPINT1, SPINT2
PMID: 8346233, 1885621, 9346890, 15792801, 1280830, 9045658, 15324701
Leads to: step 3

2. HGFAC cleaves pro-HGF to form HGF dimer
HGF is a pleiotropic factor and activates hepatocyte growth factor receptor (MET), a proto-oncogenic receptor tyrosine kinase. HGF is secreted into the extracellular matrix as an inactive single chain precursor (pro-HGF (32-728)) and requires cleavage at Arg494–Val495 to form the biologically active alpha-beta heterodimer. Hepatocyte growth factor activator (HGFAC, commonly known as HGFA) is a serine protease that converts HGF into its active form (Shia et al. 2005). The Kunitz-type protease inhibitor 1 (SPINT1, aka HAI1) is an inhibitor of HGFAC activity (Shia et al. 2005).
Equation: SF (HGF) + H2O → HGF dimer
Location: extracellular region
Catalyst: HGFAC dimer, serine-type endopeptidase activity (EC 3.4.21.-)
Inhibitors (-): SPINT1
Where:
  HGFAC dimer = complex of HGFAC(373-407), HGFAC(408-655)
PMID: 15713485
Leads to: step 3

3. HGF dimer binds MET
Hepatocyte growth factor (HGF) is a pleiotropic factor and activates hepatocyte growth factor receptor (MET). HGF is secreted into the extracellular matrix as an inactive single chain precursor (pro-HGF (32-728)) and requires cleavage to form the biologically active alpha-beta heterodimer. HGF/MET signalling plays an important role in normal development and in tumor growth and metastasis (Rong et al. 1994, Schmidt et al. 1995, Uehara et al. 1995, Bladt et al. 1995, Schmidt et al. 1997, Pennacchietti et al. 2003, Stamos et al. 2004). HGF binds the SEMA and PSI domain of the MET receptor (Kirchhofer et al. 2004).
Equation: HGF dimer [extracellular region] + MET [plasma membrane] → HGF dimer:MET [plasma membrane]
Inhibitors (-): Anti-MET MAbs:MET [plasma membrane] (active unit: Anti-MET MAbs)
Where:
  HGF dimer:MET = complex of HGF dimer, MET
  Anti-MET MAbs:MET = complex of Anti-MET MAbs, MET
  Anti-MET MAbs = any of MetMAb (8966), LY-2875358 (7748), ARGX-111 (C113802), SAIT301 (C119619)
PMID: 15167892, 12726861, 7854452, 7651534, 8197126, 9140397, 7854453, 15218027
Leads to: step 4

4. MET receptor dimerizes
Upon ligand binding, MET receptor forms homodimers. Interaction between beta chains of two MET-bound HGF heterodimers may promote dimer formation (Stamos et al. 2004, Gherardi et al. 2006). Ligand bound MET dimers can further oligomerize (Hays and Watowich 2004).
Equation: 2 HGF dimer:MET → HGF:MET dimer
Location: plasma membrane
Where:
  HGF:MET dimer = complex of 2 HGF dimer:MET
PMID: 15167892, 16537482, 15301554
Leads to: step 5

5. MET dimers autophosphorylate
The activated MET receptor autophosphorylates on four tyrosine residues. Two tyrosines, Y1234 and Y1235 are located in the kinase domain of MET and their phosphorylation increases the catalytic activity of MET. Y1235 is the major phosphorylation site (Ferracini et al. 1991, Longati et al. 1994, Rodrigues and Park 1994). The other two MET tyrosines that undergo autophosphorylation are Y1349 and Y1356. These two tyrosines are at the C-terminus of MET and serve as docking sites for binding of MET effectors (Ponzetto et al. 1994, Weidner et al. 1995). It is uncertain whether tyrosine residue Y1365 is also autophosphorylated.
Equation: HGF:MET dimer [plasma membrane] + 8 ATP [cytosol] → 8 ADP [cytosol] + HGF:p-4Y-MET dimer [plasma membrane]
Catalyst: HGF:MET dimer [plasma membrane], protein tyrosine kinase activity (EC 2.7.10.2)
Inhibitors (-): HGF:MET dimer:TKIs [plasma membrane] (active unit: Anti-MET TKIs)
Where:
  HGF:p-4Y-MET dimer = complex of 2 HGF dimer:p-4Y-MET
  HGF dimer:p-4Y-MET = complex of p-4Y-MET {O4'-phospho-L-tyrosine at 1234, O4'-phospho-L-tyrosine at 1235, O4'-phospho-L-tyrosine at 1349, O4'-phospho-L-tyrosine at 1356}, HGF dimer
  HGF:MET dimer:TKIs = complex of 2 Anti-MET TKIs, HGF:MET dimer
  Anti-MET TKIs = any of AMG-337, BMS-777607, XL184, INC280, PF2341066, XL 880, MGCD-265, E-7050, MK-2461, PHA-665752, AZD-6094, SGX-523, SU11274, tepotinib, MP470, OMO-1, ARQ-197
  AMG-337 = AMG-337 [Guide to Pharmacology:8913]
  BMS-777607 = BMS-777607 [Guide to Pharmacology:7953]
  XL184 = cabozantinib [Guide to Pharmacology:5887]
  INC280 = capmatinib [Guide to Pharmacology:7904]
  PF2341066 = crizotinib [Guide to Pharmacology:4903]
  XL 880 = foretinib [Guide to Pharmacology:5679]
  MGCD-265 = glesatinib [Guide to Pharmacology:9133]
  E-7050 = golvatinib [Guide to Pharmacology:7956]
  MK-2461 = MK-2461 [Guide to Pharmacology:7962]
  PHA-665752 = PHA-665752 [Guide to Pharmacology:5700]
  AZD-6094 = savolitinib [Guide to Pharmacology:9918]
  SGX-523 = SGX-523 [Guide to Pharmacology:5709]
  SU11274 = SU11274 [Guide to Pharmacology:5057]
  tepotinib = tepotinib [Guide to Pharmacology:8293]
  MP470 = amuvatinib [Guide to Pharmacology:7932]
  OMO-1 = OMO-1 [Guide to Pharmacology:10507]
  ARQ-197 = tivantinib [Guide to Pharmacology:7948]
PMID: 8208547, 7513258, 8302603, 1655790, 7708691
Leads on, in another pathway, to: CBL binds MET (in Negative regulation of MET activity); PTK2 binds activated MET (in MET activates PTK2 signaling); MET binds TNS3 (in MET interacts with TNS proteins); Activated MET recruits GRB2-1:SOS1 (in MET activates RAS signaling); PTPN1 and PTPN2 dephosphorylate MET (in Negative regulation of MET activity); PTPRJ dephosphorylates MET (in Negative regulation of MET activity); MET binds SHC1-2 (in MET activates RAS signaling); MET binds TNS4 (in MET interacts with TNS proteins); Activated MET binds GAB1 (in MET activates PI3K/AKT signaling); Activated MET binds RANBP9 and SOS1 (in MET activates RAS signaling); STAT3 binds activated MET receptor (in MET activates STAT3); Activated MET binds GAB1 and GRB2 (in MET activates PI3K/AKT signaling); MUC20 binds MET and inhibits GRB2 binding (in MET activates RAS signaling); MET binds RANBP10 (in MET activates RAS signaling)

Participating genes (10): 7748, 8966, C113802, C119619, HGF, HGFAC, HPN, MET, SPINT1, SPINT2